Gene expression patterns of chitin degradation and metabolism in P
High hydrostatic pressure enhances chitinase activity and reveals metabolic regulation via transcriptomics in an abyssal fungus Purpureocillium lilacinum FDZ8Y1. Shenao Hu, et al. Microb Cell Fact. 2026;25(NA). PMC12798034, F6

Gene expression patterns of chitin degradation and metabolism in P. lilacinum FDZ8Y1 regulated by 40 MPa. Pathways involving all identified genes are indicated by solid arrows; dotted lines with square dots represent annotated metabolic processes (with glycolysis highlighted in blue dashed box, chitin degradation in golden, fatty acid degradation in grey, and the TCA cycle in orange). Short dashed lines indicate the interconnections between different metabolic pathways, while square-dotted arrows represent partially omitted metabolic conversions, long lines indicate the flow direction of intracellular synthetic substances. The purple boxes represent the fungal cell wall and cell membrane. The different background colors in the center indicate various intracellular metabolic processes involving GlcNAc (orange represents biosynthetic processes, while blue represents energy metabolism processes). Genes marked in red, green, and black indicate upregulated, downregulated, and non-significantly expressed genes under HHP conditions, respectively. Gene names and their corresponding encoded proteins are listed in Table S5

Candidate Homo sapiens genes, from OCR of the figure and alias matching: CDA, HEXA, PGM3, UAP1, NAGK, NAGA, PDC, GLS, ACAA1, MAL
